Organism: Mus musculus

Ligands in cell-cell communication lists:
Adm (Pro-adrenomedullin): listed by Baccin 2020, LIANA mouse consensus, NicheNet v1; secreted ligand; curators' verdict: incorrect; PMID 7592696
Ccl28 (C-C motif chemokine 28): listed by ConnectomeDB2025; PMID 37554323
Cxcl10 (C-X-C motif chemokine 10): listed by ConnectomeDB2025; PMID 33875597
Cxcl12 (Stromal cell-derived factor 1): listed by ConnectomeDB2025; PMID 33875597
Cxcl13 (C-X-C motif chemokine 13): listed by ConnectomeDB2025; PMID 33875597, 37554323
Cxcl17 (C-X-C motif chemokine 17): listed by ConnectomeDB2025; inferred from the human pair
Cxcl9 (C-X-C motif chemokine 9): listed by ConnectomeDB2025; PMID 35013216
Gpr15lg (Protein GPR15LG): listed by ConnectomeDB2025; inferred from the human pair

Receptor: Gpr182